Organism: Homo sapiens
Source: HPA subcellular, main location

Members (4):
- KRT31, KRT33A, KRT33B, KRT34

Category: Cytosol;End piece;Principal piece